Relations of Homo sapiens MDFIC in Comparative Toxicogenomics Database, through Pathway Commons
This database curates links between chemicals and genes. Its gene-to-gene pairs are inferred by rule, often only because both genes are linked to the same chemical, so the cited papers may not show a direct effect.

MDFIC has its expression controlled by ESR2 [PMID 19059307]; NOG [PMID 27188386].
MDFIC is affected by 17beta-estradiol [PMID 14699072, 20404318, 22574217]; 2,3,7,8-tetrachlorodibenzodioxine [PMID 21570461, 22298810]; 5-fluorouracil [PMID 16584549]; FR900359 [PMID 37730182]; aflatoxin B1 [PMID 20106945, 27153756]; all-trans-retinoic acid [PMID 21934132]; benzo[a]pyrene [PMID 27901495]; bisphenol A [PMID 31601247]; butanal [PMID 26079696]; calcitriol [PMID 16002434]; carbamazepine [PMID 25979313]; cisplatin [PMID 27392435]; coumarin [PMID 35688186]; cyclophosphamide [PMID 17403535]; diuron [PMID 35967413]; dorsomorphin [PMID 27188386]; doxorubicin [PMID 29803840]; formaldehyde [PMID 23649840]; geldanamycin [PMID 26705709]; nickel sulfate [PMID 22714537]; panobinostat [PMID 26272509, 27188386]; phenylmercury acetate [PMID 26272509, 27188386]; raloxifene hydrochloride [PMID 14699072, 19059307]; sunitinib [PMID 31533062]; tamoxifen [PMID 14699072, 19059307].
MDFIC is affected by trichostatin A [PMID 24935251, 26272509, 27188386]; triclosan [PMID 30510588]; valproic acid [PMID 23179753, 24935251, 25192806, 25979313, 26272509, 27188386 and 2 more]; vorinostat [PMID 27188386].